Pathway figure: Functions of the Zinc-Sensing Receptor GPR39 in Regulating Intestinal Health in Animals
Paper: Functions of the Zinc-Sensing Receptor GPR39 in Regulating Intestinal Health in Animals. Pengpeng Xia, et al. Int J Mol Sci. 2022 Oct;23(20):12133. PMC9602648, F1

Caption: Signal transduction of GPCRs [,,,,]. Upon stimulation, GPCRs not only couple to regulatory proteins, such as arrestins, but also trigger the activation of different G protein subtypes including Gαs, Gαi/o, Gαq/11, and Gα12/13, which participate in the signal transduction pathway and mediate unique physiological or pathological functions. An arrow between two elements means that the side being pointed at is activated. Conversely, the symbol (├) represents an inhibiting effect. Abbreviation. ATP: adenosine triphosphate, AC: adenylate cyclase, cAMP: cyclic adenosine monophosphate, PKA: protein kinase A, PLC: phospholipase C, PIP2: phosphatidylinositol-tol-4,5-bisphosphate, DAG: diacylglycerol, PKC: protein kinase C, IP3: 1,4,5-inositol triphosphate, ER: endoplasmic reticulum.
